Cofactor and Prosthetic Group Biosynthesis in Escherichia coli str. K-12 substr. W3110 (part 2 of 2)
Subsystem of iY75_1357, a genome-scale metabolic model of Escherichia coli str. K-12 substr. W3110. It holds 228 reactions and 180 genes.

111. S-Formylglutathione hydralase (SFGTHi), EC 3.1.2.12
   S-Formylglutathione + H2O → Formate + Reduced glutathione + H+  (cytosol)
   Genes: Y7U_RS11260 or Y7U_RS01830

112. Glutathione oxidoreductase (GTHOr), EC 1.8.1.7
   Oxidized glutathione + H+ + Nicotinamide adenine dinucleotide phosphate - reduced ⇌ 2 Reduced glutathione + Nicotinamide adenine dinucleotide phosphate  (cytosol)
   Genes: Y7U_RS19690

113. O-Phospho-4-hydroxy-L-threonine:2-oxoglutarate aminotransferase (OHPBAT), EC 2.6.1.52
   L-Glutamate + 2-Oxo-3-hydroxy-4-phosphobutanoate ⇌ 2-Oxoglutarate + O-Phospho-4-hydroxy-L-threonine  (cytosol)
   Genes: Y7U_RS04710

114. 2-succinyl-5-enolpyruvyl-6-hydroxy-3-cyclohexene-1-carboxylate synthase (SEPHCHCS), EC 2.2.1.9
   2-Oxoglutarate + H+ + Isochorismate → 2-succinyl-5-enolpyruvyl-6-hydroxy-3-cyclohexene-1-carboxylate + CO2  (cytosol)
   Genes: Y7U_RS11860

115. 2-succinyl-6-hydroxy-2,4-cyclohexadiene 1-carboxylate synthase (SHCHCS3), EC 4.2.99.20
   2-succinyl-5-enolpyruvyl-6-hydroxy-3-cyclohexene-1-carboxylate → 2-Succinyl-6-hydroxy-2,4-cyclohexadiene-1-carboxylate + Pyruvate  (cytosol)
   Genes: Y7U_RS11855

116. O-succinylbenzoate-CoA synthase (SUCBZS), EC 4.2.1.113
   2-Succinyl-6-hydroxy-2,4-cyclohexadiene-1-carboxylate → H2O + O-Succinylbenzoate  (cytosol)
   Genes: Y7U_RS11845

117. O-succinylbenzoate-CoA ligase (SUCBZL), EC 6.2.1.26
   ATP + Coenzyme A + O-Succinylbenzoate → AMP + Diphosphate + O-Succinylbenzoyl-CoA  (cytosol)
   Genes: Y7U_RS11840

118. Naphthoate synthase (NPHS), EC 4.1.3.36
   O-Succinylbenzoyl-CoA → Coenzyme A + 1,4-Dihydroxy-2-naphthoate  (cytosol)
   Genes: Y7U_RS11850

119. 1,4-dihydroxy-2-napthoyl-CoA synthase (DHNCOAS)
   H+ + O-Succinylbenzoyl-CoA → 1,4-dihydroxy-2-napthoyl-CoA + H2O  (cytosol)
   Genes: Y7U_RS11850

120. 1,4-dihydroxy-2-napthoyl-CoA thioesterase (DHNCOAT)
   1,4-dihydroxy-2-napthoyl-CoA + H2O → Coenzyme A + 1,4-Dihydroxy-2-naphthoate + H+  (cytosol)
   Genes: Y7U_RS03830

121. 4-Hydroxy-L-threonine synthase (4HTHRS), EC 4.2.3.1
   H2O + O-Phospho-4-hydroxy-L-threonine → 4-Hydroxy-L-threonine + Phosphate  (cytosol)
   Genes: Y7U_RS00020

122. 4-Hydroxy-L-threonine kinase (4HTHRK), EC 2.7.1
   4-Hydroxy-L-threonine + ATP → ADP + H+ + O-Phospho-4-hydroxy-L-threonine  (cytosol)
   Genes: Y7U_RS00015

123. 4-amino-2-methyl-5-phosphomethylpyrimidine synthetase (AMPMS2)
   5-amino-1-(5-phospho-D-ribosyl)imidazole + H2O + Nicotinamide adenine dinucleotide → 4-Amino-2-methyl-5-phosphomethylpyrimidine + 2 Formate + 3 H+ + Nicotinamide adenine dinucleotide - reduced  (cytosol)
   Genes: Y7U_RS17055

124. Phosphomethylpyrimidine kinase (PMPK), EC 2.7.4.7
   4-Amino-2-methyl-5-phosphomethylpyrimidine + ATP → 2-Methyl-4-amino-5-hydroxymethylpyrimidine diphosphate + ADP  (cytosol)
   Genes: Y7U_RS10985

125. 2-Methyl-4-amino-5-hydroxymethylpyrimidine diphosphatase (2MAHMP)
   2-Methyl-4-amino-5-hydroxymethylpyrimidine diphosphate + H2O → 4-Amino-2-methyl-5-phosphomethylpyrimidine + H+ + Phosphate  (cytosol)
   Genes: Y7U_RS02300 or Y7U_RS05915

126. Aspartate 1-decarboxylase (ASP1DC), EC 4.1.1.15, 4.1.1.11
   L-Aspartate + H+ → Beta-Alanine + CO2  (cytosol)
   Genes: Y7U_RS00665

127. Pantothenate synthase (PANTS), EC 6.3.2.1
   Beta-Alanine + ATP + (R)-Pantoate → AMP + H+ + (R)-Pantothenate + Diphosphate  (cytosol)
   Genes: panC [Y7U_RS00675]

128. Pantothenate kinase (PNTK), EC 2.7.1.33
   ATP + (R)-Pantothenate → D-4'-Phosphopantothenate + ADP + H+  (cytosol)
   Genes: Y7U_RS17160

129. Phosphopantothenate-cysteine ligase (PPNCL2), EC 6.3.2.5
   D-4'-Phosphopantothenate + CTP + L-Cysteine → N-((R)-4-Phosphopantothenoyl)-L-cysteine + CMP + H+ + Diphosphate  (cytosol)
   Genes: Y7U_RS18920

130. Phosphopantothenoylcysteine decarboxylase (PPCDC), EC 4.1.1.36
   N-((R)-4-Phosphopantothenoyl)-L-cysteine + H+ → CO2 + Pantetheine 4'-phosphate  (cytosol)
   Genes: Y7U_RS18920

131. Pantetheine-phosphate adenylyltransferase (PTPATi), EC 2.7.7.3
   ATP + H+ + Pantetheine 4'-phosphate → Dephospho-CoA + Diphosphate  (cytosol)
   Genes: coaD [Y7U_RS18945]

132. Dephospho-CoA kinase (DPCOAK), EC 2.7.1.24
   ATP + Dephospho-CoA → ADP + Coenzyme A + H+  (cytosol)
   Genes: coaE [Y7U_RS00525]

133. Triphosphoribosyl-dephospho-CoA synthase (TPRDCOAS), EC 2.4.2.52
   ATP + Dephospho-CoA → 2'-(5''-triphosphoribosyl)-3'-dephospho-CoA + Adenine  (cytosol)
   Genes: citG [Y7U_RS03190]

134. L-aspartate oxidase (ASPO4)
   L-Aspartate + Menaquinone 8 → H+ + Iminoaspartate + Menaquinol 8  (cytosol)
   Genes: Y7U_RS13430

135. Quinolinate synthase (QULNS), EC 2.5.1.72
   Dihydroxyacetone phosphate + Iminoaspartate → 2 H2O + Phosphate + Quinolinate  (cytosol)
   Genes: Y7U_RS03900

136. Nicotinate-nucleotide diphosphorylase (carboxylating) (NNDPR), EC 2.4.2.19
   2 H+ + 5-Phospho-alpha-D-ribose 1-diphosphate + Quinolinate → CO2 + Nicotinate D-ribonucleotide + Diphosphate  (cytosol)
   Genes: Y7U_RS00555

137. Nicotinate-nucleotide dimethylbenzimidazole phosphoribosyltransferase (NNDMBRT), EC 2.4.2.21
   5,6-Dimethylbenzimidazole + Nicotinate D-ribonucleotide → N1-(5-Phospho-alpha-D-ribosyl)-5,6-dimethylbenzimidazole + H+ + Nicotinate  (cytosol)
   Genes: cobT [Y7U_RS10410]

138. Alpha-ribazole 5-phosphate phosphatase (RZ5PP), EC 3.1.3.73
   N1-(5-Phospho-alpha-D-ribosyl)-5,6-dimethylbenzimidazole + H2O → Phosphate + N1-(alpha-D-ribosyl)-5,6-dimethylbenzimidazole  (cytosol)
   Genes: Y7U_RS03325

139. Adenosylcobalamin 5'-phosphate synthase (ADOCBLS), EC 2.7.8.26
   Adenosine-GDP-cobinamide + N1-(alpha-D-ribosyl)-5,6-dimethylbenzimidazole → Adenosylcobalamin + GMP + H+  (cytosol)
   Genes: cobS [Y7U_RS10415]

140. Cob(I)alamin adenosyltransferase (CBLAT), EC 2.5.1.17
   ATP + Cob(I)alamin + H+ ⇌ Adenosylcobalamin + Inorganic triphosphate  (cytosol)
   Genes: Y7U_RS06635

141. Cobinamide adenyltransferase (CBIAT), EC 2.5.1.17
   ATP + Cobinamide + H+ ⇌ Adenosyl cobinamide + Inorganic triphosphate  (cytosol)
   Genes: Y7U_RS06635

142. Adenosyl cobinamide kinase (ADOCBIK), EC 2.7.1.156
   Adenosyl cobinamide + ATP → Adenosyl cobinamide phosphate + ADP + H+  (cytosol)
   Genes: cobU [Y7U_RS10420]

143. Adenosyl cobinamide phosphate guanyltransferase (ACBIPGT), EC 2.7.7.62
   Adenosyl cobinamide phosphate + GTP + H+ → Adenosine-GDP-cobinamide + Diphosphate  (cytosol)
   Genes: cobU [Y7U_RS10420]

144. Adenosylcobalamin phosphate synthase (ADOCBLPS)
   N1-(5-Phospho-alpha-D-ribosyl)-5,6-dimethylbenzimidazole + Adenosine-GDP-cobinamide → Adenosylcobalamin-phosphate + GMP + H+  (cytosol)
   Genes: cobS [Y7U_RS10415]

145. Adenosylcobalamin phosphate phosphatase (ADOCBLPP)
   Adenosylcobalamin-phosphate [cytosol] + H2O [periplasm] → Adenosylcobalamin [cytosol] + Phosphate [periplasm]
   Genes: Y7U_RS03325

146. Nicotinic acid mononucleotide pyrophosphorylase (NAMNPP), EC 6.3.4.21
   ATP + H2O + Nicotinate + 5-Phospho-alpha-D-ribose 1-diphosphate → ADP + Nicotinate D-ribonucleotide + Phosphate + Diphosphate  (cytosol)
   Genes: Y7U_RS04835

147. L-aspartate oxidase (ASPO3)
   L-Aspartate + Ubiquinone-8 → H+ + Iminoaspartate + Ubiquinol-8  (cytosol)
   Genes: Y7U_RS13430

148. L-aspartate oxidase (ASPO5), EC 1.5.99
   L-Aspartate + Fumarate → H+ + Iminoaspartate + Succinate  (cytosol)
   Genes: Y7U_RS13430

149. L-aspartate oxidase (ASPO6), EC 1.4.3.16
   L-Aspartate + O2 → Hydrogen peroxide + H+ + Iminoaspartate  (cytosol)
   Genes: Y7U_RS13430

150. 2,3-dihydroxybenzoylserine hydrolase (DHBSH)
   2,3-dihydroxybenzoylserine + H2O → 2,3-Dihydroxybenzoate + L-Serine  (cytosol)

151. 2,3-dihydro-2,3-dihydroxybenzoate dehydrogenase (DHBD), EC 1.3.1.28
   2,3-Dihydro-2,3-dihydroxybenzoate + Nicotinamide adenine dinucleotide ⇌ 2,3-Dihydroxybenzoate + H+ + Nicotinamide adenine dinucleotide - reduced  (cytosol)
   Genes: Y7U_RS03100

152. 2,3-dihydroxybenzoate adenylate synthase (DHBS), EC 2.7.7.58
   2,3-Dihydroxybenzoate + ATP + H+ → (2,3-Dihydroxybenzoyl)adenylate + Diphosphate  (cytosol)
   Genes: entE [Y7U_RS03090]

153. Enterochelin synthase (ENTCS)
   3 (2,3-Dihydroxybenzoyl)adenylate + 3 L-seryl-AMP → 6 AMP + Enterochelin + 9 H+  (cytosol)
   Genes: Y7U_RS03030

154. (L-seryl)adenylate synthase (SERASr)
   ATP + H+ + L-Serine ⇌ Diphosphate + L-seryl-AMP  (cytosol)
   Genes: entF [Y7U_RS03050]

155. 1-Deoxy-D-xylulose kinase (DXYLK), EC 2.7.1
   ATP + 1-deoxy-D-xylulose → ADP + 1-deoxy-D-xylulose 5-phosphate + H+  (cytosol)
   Genes: Y7U_RS19315

156. Erythrose 4-phosphate dehydrogenase (E4PD), EC 1.2.1.72
   D-Erythrose 4-phosphate + H2O + Nicotinamide adenine dinucleotide ⇌ 4-Phospho-D-erythronate + 2 H+ + Nicotinamide adenine dinucleotide - reduced  (cytosol)
   Genes: gapA [Y7U_RS15195] or Y7U_RS09325

157. Erythronate 4-phosphate (4per) dehydrogenase (PERD), EC 1.1.1.290
   4-Phospho-D-erythronate + Nicotinamide adenine dinucleotide ⇌ H+ + Nicotinamide adenine dinucleotide - reduced + 2-Oxo-3-hydroxy-4-phosphobutanoate  (cytosol)
   Genes: Y7U_RS12150

158. FAD reductase (FADRx), EC 1.5.1.37, 1.5.1.36, 1.5.1.45
   Flavin adenine dinucleotide oxidized + H+ + Nicotinamide adenine dinucleotide - reduced → Flavin adenine dinucleotide reduced + Nicotinamide adenine dinucleotide  (cytosol)
   Genes: fre [Y7U_RS17845]

159. FAD reductase (FADRx2), EC 1.5.1.45, 1.5.1.30
   Flavin adenine dinucleotide oxidized + H+ + Nicotinamide adenine dinucleotide phosphate - reduced → Flavin adenine dinucleotide reduced + Nicotinamide adenine dinucleotide phosphate  (cytosol)
   Genes: Y7U_RS14360 and cysJ [Y7U_RS14365]

160. Chorismate pyruvate lyase (CHRPL), EC 4.1.3.40
   Chorismate → 4-Hydroxybenzoate + Pyruvate  (cytosol)
   Genes: ubiC [Y7U_RS21000]

161. GTP diphosphokinase (GTPDPK), EC 2.7.6.5
   ATP + GTP → AMP + Guanosine 3'-diphosphate 5'-triphosphate + H+  (cytosol)
   Genes: relA [Y7U_RS14465]

162. Guanosine-5'-triphosphate,3'-diphosphate diphosphatase (GTPDPDP), EC 3.6.1.40, 3.6.1.11
   Guanosine 3'-diphosphate 5'-triphosphate + H2O → H+ + Phosphate + Guanosine 3',5'-bis(diphosphate)  (cytosol)
   Genes: Y7U_RS18170

163. Guanosine-3',5'-bis(diphosphate) 3'-diphosphatase (PPGPPDP), EC 3.1.7.2
   H2O + Guanosine 3',5'-bis(diphosphate) → GDP + Diphosphate  (cytosol)
   Genes: Y7U_RS18865

164. Guanosine 3'-diphosphate 5'-triphosphate 3'-diphosphatase (GDPTPDP), EC 3.1.7.2
   Guanosine 3'-diphosphate 5'-triphosphate + H2O → GTP + Diphosphate  (cytosol)
   Genes: Y7U_RS18865

165. Glutathione hydralase (periplasmic) (GTHRDHpp), EC 3.4.19.13
   Reduced glutathione + H2O → Cys Gly + L-Glutamate  (periplasm)
   Genes: ggt [Y7U_RS19975]

166. GTP cyclohydrolase I (GTPCI), EC 3.5.4.16
   GTP + H2O → 2-Amino-4-hydroxy-6-(erythro-1,2,3-trihydroxypropyl)dihydropteridine triphosphate + Formate + H+  (cytosol)
   Genes: folE [Y7U_RS11250]

167. Dihydroneopterin triphosphate pyrophosphatase (DNTPPA), EC 3.6.1.67
   2-Amino-4-hydroxy-6-(erythro-1,2,3-trihydroxypropyl)dihydropteridine triphosphate + H2O → Dihydroneopterin monophosphate + H+ + Diphosphate  (cytosol)
   Genes: Y7U_RS00505 or nudB [Y7U_RS09795]

168. Dihydroneopterin monophosphate dephosphorylase (DNMPPA), EC 3.6.1.-
   Dihydroneopterin monophosphate + H2O → Dihydroneopterin + Phosphate  (cytosol)

169. Dihydroneopterin epimerase (DHNPTE)
   Dihydroneopterin ⇌ Dihydromonapterin  (cytosol)
   Genes: folB [Y7U_RS15870]

170. Dihydromonapterin reductase (DHMPTR)
   Dihydromonapterin + H+ + Nicotinamide adenine dinucleotide phosphate - reduced → Nicotinamide adenine dinucleotide phosphate + Tetrahydromonapterin  (cytosol)
   Genes: Y7U_RS08420

171. Dihydroneopterin aldolase reversible (DHNPA2r), EC 4.1.2.25
   Dihydroneopterin ⇌ 6-hydroxymethyl dihydropterin + Glycolaldehyde  (cytosol)
   Genes: folB [Y7U_RS15870]

172. 6-hydroxymethyl-dihydropterin pyrophosphokinase (HPPK2), EC 2.7.6.3
   6-hydroxymethyl dihydropterin + ATP → 6-hydroxymethyl-dihydropterin pyrophosphate + AMP + H+  (cytosol)
   Genes: Y7U_RS00720

173. 6-carboxy-5,6,7,8-tetrahydropterin synthase (CPH4S), EC 4.1.2.50
   2-Amino-4-hydroxy-6-(erythro-1,2,3-trihydroxypropyl)dihydropteridine triphosphate + H2O → Acetaldehyde + 6-carboxy-5,6,7,8-tetrahydropterin + H+ + Inorganic triphosphate  (cytosol)
   Genes: Y7U_RS14370

174. 7-deaza-7-carboxyguanine synthase (CDGS), EC 4.3.99.3
   6-carboxy-5,6,7,8-tetrahydropterin + H+ → 7-deaza-7-carboxyguanine + Ammonium  (cytosol)

175. 7-cyano-7-carbaguanine synthase (CCGS), EC 6.3.4.20
   ATP + 7-deaza-7-carboxyguanine + Ammonium → ADP + H2O + H+ + Phosphate + 7-cyano-7-carbaguanine  (cytosol)
   Genes: Y7U_RS02290

176. 7-cyano-7-deazaguanine reductase (CDGR), EC 1.7.1.13
   3 H+ + 2 Nicotinamide adenine dinucleotide phosphate - reduced + 7-cyano-7-carbaguanine → 2 Nicotinamide adenine dinucleotide phosphate + 7-aminomethyl-7-deazaguanine  (cytosol)
   Genes: queF [Y7U_RS14520]

177. Dihydroneopterin triphosphate 2'-epimerase (DHPTPE), EC 5.1.99.
   2-Amino-4-hydroxy-6-(erythro-1,2,3-trihydroxypropyl)dihydropteridine triphosphate ⇌ Dihydromonapterin-triphosphate  (cytosol)
   Genes: folX [Y7U_RS12065]

178. GTP cyclohydrolase II (25drapp) (GTPCII2), EC 3.5.4.25
   GTP + 3 H2O → 2,5-Diamino-6-(ribosylamino)-4-(3H)-pyrimidinone 5'-phosphate + Formate + 2 H+ + Diphosphate  (cytosol)
   Genes: ribA [Y7U_RS06695]

179. Diaminohydroxyphosphoribosylaminopryrimidine deaminase (25drapp) (DHPPDA2), EC 3.5.4.26
   2,5-Diamino-6-(ribosylamino)-4-(3H)-pyrimidinone 5'-phosphate + H2O + H+ → 5-Amino-6-(5'-phosphoribosylamino)uracil + Ammonium  (cytosol)
   Genes: ribD [Y7U_RS02135]

180. 5-amino-6-(5-phosphoribosylamino)uracil reductase (APRAUR), EC 1.1.1.193
   5-Amino-6-(5'-phosphoribosylamino)uracil + H+ + Nicotinamide adenine dinucleotide phosphate - reduced → 5-Amino-6-(5'-phosphoribitylamino)uracil + Nicotinamide adenine dinucleotide phosphate  (cytosol)
   Genes: ribD [Y7U_RS02135]

181. Pyrimidine phosphatase (PMDPHT), EC 3.1.3.104, 3.1.3.-
   5-Amino-6-(5'-phosphoribitylamino)uracil + H2O → 4-(1-D-Ribitylamino)-5-aminouracil + Phosphate  (cytosol)

182. Riboflavin synthase (RBFSa), EC 2.5.1.9, 2.5.1.78
   4-(1-D-Ribitylamino)-5-aminouracil + 3,4-dihydroxy-2-butanone 4-phosphate → 6,7-Dimethyl-8-(1-D-ribityl)lumazine + 2 H2O + Phosphate  (cytosol)
   Genes: Y7U_RS08715

183. Riboflavin synthase (RBFSb), EC 2.5.1.9
   2 6,7-Dimethyl-8-(1-D-ribityl)lumazine → 4-(1-D-Ribitylamino)-5-aminouracil + Riboflavin  (cytosol)
   Genes: ribH [Y7U_RS02140]

184. Flavin reductase (NAD) (FLVRx), EC 1.5.1.41, 1.5.1.36
   H+ + Nicotinamide adenine dinucleotide - reduced + Riboflavin → Nicotinamide adenine dinucleotide + Reduced riboflavin  (cytosol)
   Genes: fre [Y7U_RS17845]

185. Flavin reductase (FLVR), EC 1.5.1.41, 1.5.1.30
   H+ + Nicotinamide adenine dinucleotide phosphate - reduced + Riboflavin → Nicotinamide adenine dinucleotide phosphate + Reduced riboflavin  (cytosol)
   Genes: fre [Y7U_RS17845] or (Y7U_RS14360 and cysJ [Y7U_RS14365])

186. Riboflavin kinase (RBFK), EC 2.7.1.26
   ATP + Riboflavin → ADP + FMN + H+  (cytosol)
   Genes: Y7U_RS00120

187. FMN adenylyltransferase (FMNAT), EC 2.7.7.2
   ATP + FMN + H+ → Flavin adenine dinucleotide oxidized + Diphosphate  (cytosol)
   Genes: Y7U_RS00120

188. FMN reductase (FMNRx), EC 1.5.1.41, 1.5.1.42, 1.5.1.36, 1.5.1.39, 1.5.1.-
   FMN + H+ + Nicotinamide adenine dinucleotide - reduced → Reduced FMN + Nicotinamide adenine dinucleotide  (cytosol)
   Genes: Y7U_RS04865 or fre [Y7U_RS17845]

189. FMN reductase (FMNRx2), EC 1.5.1.38, 1.5.1.39, 1.5.1.-
   FMN + H+ + Nicotinamide adenine dinucleotide phosphate - reduced → Reduced FMN + Nicotinamide adenine dinucleotide phosphate  (cytosol)
   Genes: fre [Y7U_RS17845] or Y7U_RS04865 or (Y7U_RS14360 and cysJ [Y7U_RS14365])

190. GDP diphosphokinase (GDPDPK), EC 2.7.6.5
   ATP + GDP → AMP + H+ + Guanosine 3',5'-bis(diphosphate)  (cytosol)
   Genes: relA [Y7U_RS14465] or Y7U_RS18865

191. Hydroxyethylthiazole kinase (HETZK), EC 2.7.1.50
   4-Methyl-5-(2-hydroxyethyl)-thiazole + ATP → 4-Methyl-5-(2-phosphoethyl)-thiazole + ADP + H+  (cytosol)
   Genes: Y7U_RS10990

192. Hydroxymethylpyrimidine kinase (ATP) (HMPK1), EC 2.7.1.49
   4-Amino-5-hydroxymethyl-2-methylpyrimidine + ATP → 4-Amino-2-methyl-5-phosphomethylpyrimidine + ADP + H+  (cytosol)
   Genes: Y7U_RS10985 or pdxK [Y7U_RS12655]

193. Isochorismate synthase (ICHORS_copy1), EC 5.4.4.2
   Chorismate ⇌ Isochorismate  (cytosol)
   Genes: Y7U_RS11865

194. Isochorismatase (ICHORT), EC 3.3.2.1
   H2O + Isochorismate → 2,3-Dihydro-2,3-dihydroxybenzoate + Pyruvate  (cytosol)
   Genes: Y7U_RS03095

195. Isochorismate synthase (ICHORS_copy2), EC 5.4.4.2
   Chorismate → Isochorismate  (cytosol)
   Genes: Y7U_RS03085

196. Lipoate-ATP adenylate transferase (LIPATPT), EC 6.3.1.20, 2.7.7.63
   ATP + Lipoate → Lipoyl-AMP + Diphosphate  (cytosol)
   Genes: lplA [Y7U_RS22865]

197. Lipoyl-adenylate protein ligase (LIPAMPL)
   Lipoyl-AMP → AMP + Lipoate (protein bound)  (cytosol)
   Genes: lplA [Y7U_RS22865]

198. Lipoyl(octanoyl) transferase (LIPOCT)
   H+ + Octanoyl-ACP (n-C8:0ACP) → Acyl carrier protein + Octanoate (protein bound)  (cytosol)
   Genes: Y7U_RS03285

199. Malonyl-CoA methyltransferase (MALCOAMT)
   S-Adenosyl-L-methionine + Malonyl CoA → S-Adenosyl-L-homocysteine + Malonyl-CoA methyl ester  (cytosol)
   Genes: Y7U_RS04040

200. 3-Oxo-glutaryl-[ACP] methyl ester synthase (OGMEACPS)
   H+ + Malonyl-[acyl-carrier protein] + Malonyl-CoA methyl ester → CO2 + Coenzyme A + 3-Oxo-glutaryl-[acyl-carrier protein] methyl ester  (cytosol)
   Genes: Y7U_RS05695

201. 3-Oxo-glutaryl-[ACP] methyl ester reductase (OGMEACPR)
   H+ + Nicotinamide adenine dinucleotide phosphate - reduced + 3-Oxo-glutaryl-[acyl-carrier protein] methyl ester → 3-Hydroxyglutaryl-[acyl-carrier protein] methyl ester + Nicotinamide adenine dinucleotide phosphate  (cytosol)
   Genes: fabG [Y7U_RS05705]

202. 3-Oxo-glutaryl-[ACP] methyl ester dehydratase (OGMEACPD), EC 4.2.1.59
   3-Hydroxyglutaryl-[acyl-carrier protein] methyl ester → Enoylglutaryl-[acyl-carrier protein] methyl ester + H2O  (cytosol)
   Genes: Y7U_RS00910

203. Enoylglutaryl-[ACP] methyl ester reductase (EGMEACPR), EC 1.3.1.10
   Enoylglutaryl-[acyl-carrier protein] methyl ester + H+ + Nicotinamide adenine dinucleotide phosphate - reduced → Glutaryl-[acyl-carrier protein] methyl ester + Nicotinamide adenine dinucleotide phosphate  (cytosol)
   Genes: Y7U_RS06760

204. 3-Oxo-pimeloyl-[ACP] methyl ester synthase (OPMEACPS)
   Glutaryl-[acyl-carrier protein] methyl ester + H+ + Malonyl-[acyl-carrier protein] → Acyl carrier protein + CO2 + 3-Oxo-pimeloyl-[acyl-carrier protein] methyl ester  (cytosol)
   Genes: Y7U_RS12165

205. 3-Oxo-pimeloyl-[ACP] methyl ester reductase (OPMEACPR)
   H+ + Nicotinamide adenine dinucleotide phosphate - reduced + 3-Oxo-pimeloyl-[acyl-carrier protein] methyl ester → 3-Hydroxypimeloyl-[acyl-carrier protein] methyl ester + Nicotinamide adenine dinucleotide phosphate  (cytosol)
   Genes: fabG [Y7U_RS05705]

206. 3-Oxo-pimeloyl-[ACP] methyl ester dehydratase (OPMEACPD), EC 4.2.1.59
   3-Hydroxypimeloyl-[acyl-carrier protein] methyl ester → Enoylpimeloyl-[acyl-carrier protein] methyl ester + H2O  (cytosol)
   Genes: Y7U_RS00910

207. Enoylpimeloyl-[ACP] methyl ester reductase (EPMEACPR), EC 1.3.1.10
   Enoylpimeloyl-[acyl-carrier protein] methyl ester + H+ + Nicotinamide adenine dinucleotide phosphate - reduced → Nicotinamide adenine dinucleotide phosphate + Pimeloyl-[acyl-carrier protein] methyl ester  (cytosol)
   Genes: Y7U_RS06760

208. Pimeloyl-[ACP] methyl ester esterase (PMEACPE), EC 3.1.1.85
   H2O + Pimeloyl-[acyl-carrier protein] methyl ester → Methanol + Pimeloyl-[acyl-carrier protein]  (cytosol)
   Genes: Y7U_RS20135

209. NAD nucleosidase (NADN), EC 3.5.1.-, 3.2.2.5, 3.2.2.6
   H2O + Nicotinamide adenine dinucleotide → ADPribose + H+ + Nicotinamide  (cytosol)

210. Nicotinamidase (NNAM), EC 3.5.1.19
   H2O + Nicotinamide → Nicotinate + Ammonium  (cytosol)
   Genes: Y7U_RS09270

211. NADP phosphatase (NADPPPS), EC 3.1.3.2, 3.1.3.-, 3.1.3.1
   H2O + Nicotinamide adenine dinucleotide phosphate → Nicotinamide adenine dinucleotide + Phosphate  (cytosol)

212. 3-methyl-2-oxobutanoate hydroxymethyltransferase (MOHMT), EC 2.1.2.11
   3-Methyl-2-oxobutanoate + H2O + 5,10-Methylenetetrahydrofolate → 2-Dehydropantoate + 5,6,7,8-Tetrahydrofolate  (cytosol)
   Genes: panB [Y7U_RS00680]

213. 2-dehydropantoate 2-reductase (DPR), EC 1.1.1.169
   2-Dehydropantoate + H+ + Nicotinamide adenine dinucleotide phosphate - reduced → Nicotinamide adenine dinucleotide phosphate + (R)-Pantoate  (cytosol)
   Genes: Y7U_RS02190 or Y7U_RS18190

214. NAD diphosphatase (NADDP), EC 3.6.1.22, 3.6.1.9
   H2O + Nicotinamide adenine dinucleotide → AMP + 2 H+ + NMN  (cytosol)
   Genes: nudC [Y7U_RS17045] or ligA [Y7U_RS12620]

215. Nicotinamide-nucleotide amidase (NMNDA), EC 3.5.1.42
   H2O + NMN → Ammonium + Nicotinate D-ribonucleotide  (cytosol)

216. NMN nucleosidase (NMNN), EC 3.2.2.14
   H2O + NMN → H+ + Nicotinamide + Alpha-D-Ribose 5-phosphate  (cytosol)

217. Nicotinamide-nucleotide adenylyltransferase (NMNAT), EC 2.7.7.18, 2.7.7.1
   ATP + H+ + NMN → Nicotinamide adenine dinucleotide + Diphosphate  (cytosol)
   Genes: Y7U_RS22885 or Y7U_RS03330

218. NAD kinase (NADK), EC 2.7.1.23
   ATP + Nicotinamide adenine dinucleotide → ADP + H+ + Nicotinamide adenine dinucleotide phosphate  (cytosol)
   Genes: ppnK [Y7U_RS13645]

219. NAD synthase (nh3) (NADS1), EC 6.3.5.1, 6.3.1.5
   ATP + Deamino-NAD+ + Ammonium → AMP + H+ + Nicotinamide adenine dinucleotide + Diphosphate  (cytosol)
   Genes: nadE [Y7U_RS09115]

220. Octanoate non-lipoylated apo domain ligase (OCTNLL)
   ATP + H+ + Octanoate (n-C8:0) → AMP + Octanoate (protein bound) + Diphosphate  (cytosol)
   Genes: lplA [Y7U_RS22865]

221. Tyrosine lyase (TYRL), EC 4.1.99.19
   S-Adenosyl-L-methionine + Nicotinamide adenine dinucleotide phosphate - reduced + L-Tyrosine → P-Cresol + 5'-Deoxyadenosine + Dehydroglycine + H+ + L-Methionine + Nicotinamide adenine dinucleotide phosphate  (cytosol)
   Genes: Y7U_RS17075

222. Thiamine kinase (TMK), EC 2.7.1.89
   ATP + Thiamin → ADP + H+ + Thiamin monophosphate  (cytosol)
   Genes: thiK [Y7U_RS05770]

223. Nmn hydrolysis (NMNR), EC 3.1.3.5, 3.1.3.-
   H2O + NMN → Phosphate + N Ribosylnicotinamide  (extracellular space)
   Genes: Y7U_RS14370

224. Ribosylnicotinamide kinase (RNMK), EC 2.7.1.22
   ATP + N Ribosylnicotinamide → ADP + H+ + NMN  (cytosol)
   Genes: Y7U_RS22885

225. Biotin sulfoxide reductase (BSORx)
   D-biotin d-sulfoxide + H+ + Nicotinamide adenine dinucleotide - reduced → Biotin + H2O + Nicotinamide adenine dinucleotide  (cytosol)
   Genes: Y7U_RS19390

226. Biotin sulfoxide reductase (BSORy), EC 1.-.-.-
   D-biotin d-sulfoxide + H+ + Nicotinamide adenine dinucleotide phosphate - reduced → Biotin + H2O + Nicotinamide adenine dinucleotide phosphate  (cytosol)
   Genes: Y7U_RS19390

227. Cyclic pyranopterin monophosphate synthase (CPMPS), EC 4.1.99.18
   GTP + H2O → Cyclic pyranopterin monophosphate + Diphosphate  (cytosol)
   Genes: moaA [Y7U_RS04065] and moaC [Y7U_RS04075]

228. 3,4-Dihydroxy-2-butanone-4-phosphate synthase (DB4PS), EC 4.1.99.12
   D-Ribulose 5-phosphate → 3,4-dihydroxy-2-butanone 4-phosphate + Formate + H+  (cytosol)
   Genes: ribB [Y7U_RS15770]